miRNA biogenesis process
MicroRNAs: New Biomarkers for Diagnosis, Prognosis, Therapy Prediction and Therapeutic Tools for Breast Cancer. Gloria Bertoli, et al. Theranostics. 2015;5(10):1122-1143. PMC4508501, F1

miRNA biogenesis process. A schematic representation of canonical miRNA biogenesis pathway. Each miRNA is transcribed by RNA polymerase II (pri-miRNA) from genomic DNA within the nucleus; pri-miRNA is recognized by Drosha-DGCR8 and processed to pre-miRNA. Pre-miRNA is exported to the cytoplasm by exportin 5 (XPO5), where it is processed and cleaved by DICER complex to a double strand miRNA (miRNA*-miRNA). The duplex is cleaved, and only the mature miRNA is loaded into the RISC complex. The degree of homology of the miRNA “seed” to the 3′ UTR target sequence of the mRNA determines the mRNA translational repression or degradation.

Text mining of the figure suggests these Homo sapiens genes: XPO5, AGO2, DROSHA
